Gegen Qinlian decoction enhances the effect of PD-1 blockade in colorectal cancer with microsatellite stability by remodelling the gut microbiota and the tumour microenvironment
Gegen Qinlian decoction enhances the effect of PD-1 blockade in colorectal cancer with microsatellite stability by remodelling the gut microbiota and the tumour microenvironment. Ji Lv, et al. Cell Death Dis. 2019 Jun;10(6):415. PMC6538740, F1

a Construction of the GQD compound-putative target network. The compound-putative target network was constructed by linking candidate compounds from the four herbs (Radix Puerariae, Scutellariae Radix, Coptidis Rhizoma and liquorice), which are constituents of GQD, to their putative targets. The nodes representing candidate compounds are shown as polychromatic triangles, and the targets are indicated by pink squares. b PPI network of candidate GQD targets for colon carcinoma treatment extracted from the interactive PPI network of GQD putative targets and known colon carcinoma-related targets. c Pathway enrichment analysis of candidate targets for GQD in colon carcinoma

Possible Homo sapiens genes, matched automatically to the figure's text: POR, RELA, PIN1, CREBBP, VDR, STAT3, MTOR, HNRNPK, YBX1, TOP1, FN1, CTNNB1, APP, RB1, AR, STUB1, RAF1, TUBB, TRIM26, TP53, CA1, XRCC6, EGFR, SRC, MYC, CHUK, CDC37, CHEK2, HSPA4, PRKDC, VCP, TOP2A, LRPPRC, XPO1, EEF1G, KDR, ATR, ARRB2, NFKBIA, VHL, SFN, PML, UBC, MAPK14, ELAVL1, SIRT1, PPP2R1A, CCND1, ACTB, PARP1, YWHAB, HSP90AA1
